Pathway figure: Invertebrate PGRP function in symbiont colonization and symbiosis homeostasis
Paper: Receptors Mediating Host-Microbiota Communication in the Metaorganism: The Invertebrate Perspective. Katja Dierking, et al. Front Immunol. 2020;11:1251. PMC7308585, F2
Candidate Drosophila melanogaster genes, from OCR of the figure and alias matching: imd, PGRP-LD, PGRP-LC, PGRP-LB

Caption: Invertebrate PGRP function in symbiont colonization and symbiosis homeostasis. (A) In the fruit fly Drosophila melanogaster, peptidoglycan recognition proteins (PGRPs) are important for keeping the balance between activating an immune response to pathogenic bacteria and preserving the beneficial microbiota [reviewed in ()]. Peptidoglycan (PGN) derived from gut microbiota activates basal antimicrobial peptide (AMP) production via the PGRP receptor PGRP-LC (shown in orange) and the immune deficiency (Imd) signaling pathway. Secreted PGRP-LB (shown in purple) hydrolyzes excessive PGN downregulating antimicrobial defenses to promote host tolerance toward the microbiota (). (B) In mosquitos, PGRPs mediate gut homeostasis and symbiosis. Similar to its function in D. melanogaster, PGRP-LC (shown in orange) detects microbiota derived PGN and activates the Imd pathway to promote immune effectors (AMPs, reactive oxygen species (ROS), nitric oxide (NO), whereas a soluble PGRP (PGRP-LB) (shown in purple) hydrolyzes excessive PGN to promote tolerance [see () and references therein]. In addition, the receptor PGRP-LD (shown in dark purple) also protects the gut microbiota by dampening immune activities, and this action is key to maintaining the integrity of the peritrophic matrix (PM), which acts as barrier against parasitic infection by Plasmodium (). (C) In the symbiosis between the Hawaiian bobtail squid Euprymna scolopes and the bioluminescent bacterium Vibrio fischeri, the symbiont PGN-derived tracheal cytotoxin (TCT) activates mucus production to promote colonization. As symbiont colonization progresses, EsPGRP1 is silenced to induce apoptosis and rearrangement of the host light organ. The amidase activity of EsPGRP2 detoxifies TCT to promote symbiont tolerance. Figure created with Biorender.com. Silhouette image for Drosophila was downloaded from PhyloPic (no copyright).
